# Acyl-CoA ceramide synthase complex
Organism: Saccharomyces cerevisiae S288C
Complex Portal accession: CPX-1706
Also called: Acyl-coA-dependent ceramide synthase; CerS complex
Assembly: Heterotetramer

Synthesizes ceramide from the reaction of a C26 fatty acyl-CoA with a sphingoid base, thus controlling cell growth, and mediating different cellular events, such as apoptosis, growth arrest, endocytosis and stress response.

Properties: Molecular weight = approximately 250-260 kDa. The complex is heterotetrametric with pseudo-C2 symmetry. The interface of both halves of the complex is formed by the Lip1 homodimer, in which the subunits interact through their endoplasmic reticulum luminal soluble domains. Lac1 and Lag1 are associated to the single transmembrane region of each respective Lip1 subunit.

Gene Ontology: ceramide biosynthetic process (GO:0046513); acyl-CoA ceramide synthase complex (GO:0061576); sphingosine N-acyltransferase activity (GO:0050291)

Components:
1. LAC1 (Ceramide synthase LAC1, UniProt P28496), 1 copy
2. LAG1 (Ceramide synthase LAG1, UniProt P38703), 1 copy
3. LIP1 (Ceramide synthase subunit LIP1, UniProt Q03579), 2 copies

EC: 2.3.1.24
Rhea reactions: RHEA:23768, RHEA:33351, RHEA:36555, RHEA:34735, RHEA:35651
PDB structures: 8QTR, 8qtn
EMDB maps: EMD-18653, EMD-18652
Evidence: physical interaction evidence used in manual assertion (ECO:0000353); intact:EBI-2355147
References: PMID 15692566, PMID 39528796